Curated chemical-gene interactions, Comparative Toxicogenomics Database
Organism: Mus musculus

The compound results in increased expression of protein:
- Bst2, Cd274, Cd40, Cd80, Cd86 (PMID 31093508)

The compound results in increased secretion of protein:
- Gzmb, Ifna2, Il12a, Il6, Tnf (PMID 31093508)

The compound results in decreased expression of protein:
- Siglech (PMID 31093508)

The compound binds to protein:
- Tlr9 (PMID 31093508)

Effects on cell and tissue processes:
- Protein Kinase Inhibitors inhibits the reaction [the compound results in increased positive regulation of interferon-alpha production], in Kidney (PMID 28003376)

Compound: CpG ODN 2216 (MeSH C526902)
